Protoheme IX farnesyltransferase (gene CYOE, UniProt A1A897, HMDBP13653); also called Heme B farnesyltransferase, Heme O synthase

Organism: Escherichia coli APEC O1
EC: 2.5.1.141
Specific function: Converts heme B (protoheme IX) to heme O by substitution of the vinyl group on carbon 2 of heme B porphyrin ring with a hydroxyethyl farnesyl side group.
Domains: UbiA (PF01040)

Associated metabolites
Hydroxyethyl

Pathways
Biosynthesis of cofactors (map01240); Biosynthesis of secondary metabolites (map01110); heme O biosynthesis; Oxidative phosphorylation (map00190); Porphyrin and chlorophyll metabolism (map00860)

Gene Ontology
Biological process: heme O biosynthetic process
Cellular component: integral to membrane; plasma membrane
Molecular function: protoheme IX farnesyltransferase activity

References
PMID 17293413